Ralgapa2 (MGI:MGI:3036245)
Organism: Mus musculus
Type: Gene Ontology causal activity model

Annotated activities:
- Ralgapa2 has GTPase activator activity; input Ralb [genetic interaction: PMID 21148297]
- Ralgapa2 has GTPase activator activity; input Rala [genetic interaction: PMID 21148297]
- Ralgapa2 acts causally upstream of or within regulation of protein localization [mutant phenotype: PMID 21148297]
- Ralgapa2 acts causally upstream of or within Ral protein signal transduction [mutant phenotype: PMID 21148297]
- Ralgapa2 acts causally upstream of or within activation of GTPase activity [genetic interaction: PMID 21148297]
- Ralgapa2 acts causally upstream of or within regulation of exocyst localization [mutant phenotype: PMID 21148297]
- Ralgapa2 has protein binding; input Nkiras1 [physical interaction: PMID 25220458]
- Ralgapa2 has protein binding; input Nkiras2 [physical interaction: PMID 25220458]